Polypeptide chain elongation in Sulfurovum sp. (strain NBC37-1)

Class: Protein biosynthesis

Member: Elongation factor P, gene efp (SUN_0556), UniProt A6Q7Q7
  Location: Cytoplasm
  Function: Involved in peptide bond synthesis. Stimulates efficient translation and peptide-bond synthesis on native or reconstituted 70S ribosomes in vitro. Probably functions indirectly by altering the affinity of the ribosome for aminoacyl-tRNA, thus increasing their reactivity as acceptors for peptidyl transferase.
  Evidence for the pathway: by sequence model
